WAC (WW domain containing adaptor with coiled-coil)
Signalling relations curated in SPIKE. Organism: Homo sapiens.

Interacts with: KRT15 (IP) [PMID 16713569]; IFT54 (Y2H) [PMID 17145710]; UBQLN4 (IP) [PMID 16713569]